# hsa-miR-3685

Organism: Homo sapiens
Source: miRTarBase
Content: experimentally tested microRNA to target interactions; genes are those of the organism named

Weak evidence from HITS-CLIP, PMID 19536157 (14):
- ATP1A1 (ATPase Na+/K+ transporting subunit alpha 1)
- CLPB (ClpB family mitochondrial disaggregase)
- COQ7 (coenzyme Q7, hydroxylase)
- CREB5 (cAMP responsive element binding protein 5)
- DCAF17 (DDB1 and CUL4 associated factor 17)
- DPYSL3 (dihydropyrimidinase like 3)
- GPR155 (G protein-coupled receptor 155)
- GRK1 (G protein-coupled receptor kinase 1)
- IFT54 (intraflagellar transport 54)
- MAP3K9 (mitogen-activated protein kinase kinase kinase 9)
- MARK4 (microtubule affinity regulating kinase 4)
- POU2F1 (POU class 2 homeobox 1)
- SRPX2 (sushi repeat containing protein X-linked 2)
- ZWILCH (zwilch kinetochore protein)

Weak evidence from HITS-CLIP, PMID 21572407 (2):
ARHGEF33, PCGF2

Weak evidence from HITS-CLIP, PMID 23313552 (5):
- AAR2 (AAR2 splicing factor)
- TPM1 (tropomyosin 1)
- GID4 (GID complex subunit 4 homolog)
- SMC2 (structural maintenance of chromosomes 2)
- WNT3 (Wnt family member 3)

Weak evidence from HITS-CLIP, PMID 23824327 (49):
- DIO2 (iodothyronine deiodinase 2)
- WNK1 (WNK lysine deficient protein kinase 1)
- SYT6 (synaptotagmin 6)
- DEPTOR (DEP domain containing MTOR interacting protein)
- APOL6 (apolipoprotein L6)
- PANK3 (pantothenate kinase 3)
- ZNF792 (zinc finger protein 792)
- WT1 (WT1 transcription factor)
- MTF1 (metal regulatory transcription factor 1)
- TENT4B (terminal nucleotidyltransferase 4B)
- LILRB2 (leukocyte immunoglobulin like receptor B2)
- KIRREL1 (kirre like nephrin family adhesion molecule 1)
- MTFR1L (mitochondrial fission regulator 1 like)
- MEIOC (meiosis specific with coiled-coil domain)
- TMEM236 (transmembrane protein 236)
- KANSL1 (KAT8 regulatory NSL complex subunit 1)
- HOXD12 (homeobox D12)
- SRRM4 (serine/arginine repetitive matrix 4)
- GDF7 (growth differentiation factor 7)
- OPRM1 (opioid receptor mu 1)
- TBCA (tubulin folding cofactor A)
- ADAMTS5 (ADAM metallopeptidase with thrombospondin type 1 motif 5)
- CLMP (CXADR like cell adhesion molecule)
- ITPRIPL1 (ITPRIP like 1)
- TRPS1 (transcriptional repressor GATA binding 1)
- ZNF652 (zinc finger protein 652)
- RICTOR (RPTOR independent companion of MTOR complex 2)
- CNN3 (calponin 3)
- LONRF2 (LON peptidase N-terminal domain and ring finger 2)
- SCN2B (sodium voltage-gated channel beta subunit 2)
- TCF7L2 (transcription factor 7 like 2)
- MACC1 (MET transcriptional regulator MACC1)
- MARCHF1 (membrane associated ring-CH-type finger 1)
- SCYL3 (SCY1 like pseudokinase 3)
- KPNA6 (karyopherin subunit alpha 6)
- ONECUT3 (one cut homeobox 3)
- RAB13 (RAB13, member RAS oncogene family)
- ARL5C (ARF like GTPase 5C)
- CDK6 (cyclin dependent kinase 6)
- EPB41 (erythrocyte membrane protein band 4.1)
- CYLD (CYLD lysine 63 deubiquitinase)
- RUNX1T1 (RUNX1 partner transcriptional co-repressor 1)
- ZNF326 (zinc finger protein 326)
- TMEM248 (transmembrane protein 248)
- IRAG1 (inositol 1,4,5-triphosphate receptor associated 1)
- GP2 (glycoprotein 2)
- MDN1 (midasin AAA ATPase 1)
- RAD51 (RAD51 recombinase)
- TMEM218 (transmembrane protein 218)

Weak evidence from HITS-CLIP, PMID 27418678 (1):
- OSTF1 (osteoclast stimulating factor 1)

Weak evidence from PAR-CLIP, PMID 20371350 (1):
ZNF107

Weak evidence from PAR-CLIP, PMID 21572407 (8):
- ZNF460 (zinc finger protein 460)
- CDKN2AIP (CDKN2A interacting protein)
- ACVR2B (activin A receptor type 2B)
- FEM1A (fem-1 homolog A)
- ZFP30 (ZFP30 zinc finger protein)
- LUC7L (LUC7 like)
- C8orf33 (chromosome 8 open reading frame 33)
- TOX4 (TOX high mobility group box family member 4)

Weak evidence from PAR-CLIP, PMID 22012620 (5):
- ADD2 (adducin 2)
- GAS7 (growth arrest specific 7)
- MIA3 (MIA SH3 domain ER export factor 3)
- MYD88 (MYD88 innate immune signal transduction adaptor)
- ZNF699 (zinc finger protein 699)

Weak evidence from PAR-CLIP, PMID 22100165 (1):
- ST6GAL1 (ST6 beta-galactoside alpha-2,6-sialyltransferase 1)

Weak evidence from PAR-CLIP, PMID 23446348 (5):
- CREBRF (CREB3 regulatory factor)
- RESF1 (retroelement silencing factor 1)
- SNX16 (sorting nexin 16)
- GULP1 (GULP PTB domain containing engulfment adaptor 1)
- EN2 (engrailed homeobox 2)

Weak evidence from PAR-CLIP, PMID 23592263 (4):
COIL, LYSMD3, HNRNPF, SESN3

Weak evidence from PAR-CLIP, PMID 26701625 (3):
OAZ1, PLCG1, TRIM24

Weak evidence from PAR-CLIP, PMID 27292025 (4):
CDHR1 CXCL5 LANCL3 NFIX
